Shroom4 (MGI:MGI:2685570)
GO-CAM causal activity model. Organism: Mus musculus.

Annotated activities:
- Shroom4 has actin filament binding [PMID 17009331]
- Shroom4 acts causally upstream of or within actin filament organization [PMID 17009331]
- Shroom4 has myosin II binding [PMID 17009331]
Other statements:
- Shroom4 (located in actin cytoskeleton (part of renal tubule)) [PMID 17009331]
- Shroom4 (located in apical plasma membrane (part of nervous system)) [PMID 17009331]
- Shroom4 (located in apical plasma membrane (part of renal tubule)) [PMID 17009331]
- Shroom4 (located in basal plasma membrane (part of renal tubule)) [PMID 17009331]
- Shroom4 (located in cytoplasm (part of renal tubule)) [PMID 17009331]
- Shroom4 (located in stress fiber (part of embryo)) [PMID 17009331]